Pro-Aging Effects of Glucose Signaling through a G Protein-Coupled Glucose Receptor in Fission Yeast
Pro-Aging Effects of Glucose Signaling through a G Protein-Coupled Glucose Receptor in Fission Yeast. Antoine E. Roux, et al. PLoS Genet. 2009 Mar;5(3):e1000408. PMC2646135, Figure 7

Glucose availability is sensed through two major pathways in fission yeast, the Git3/PKA pathway and the glucose repression pathway. Each of these pathways regulates mitochondrial functions. In the present study, we underlined the importance of Git3/PKA dependent signaling in longevity versus the glucose repression pathway and the metabolic effect of glycolysis. Git3/PKA signal inhibits mitochondrial respiration, oxidative stress response and promotes ROS formation and pro-aging phenotypes. Discontinuous line represents functions inferred by homology with S. cerevisiae. Question mark represents the possible role of mitochondria in aging besides ROS production.
